O-phospho-L-seryl-tRNA:Cys-tRNA synthase
EC 2.5.1.73
Class: Transferases > Transferring alkyl or aryl groups, other than methyl groups > Transferring alkyl or aryl groups, other than methyl groups (only sub-subclass identified to date)
Systematic name: O-phospho-L-seryl-tRNACys:hydrogen sulfide 2-aminopropanoate transferase
Also called: SepCysS; Sep-tRNA:Cys-tRNA synthase

Reaction:
* O-phospho-L-seryl-tRNACys + sulfide = L-cysteinyl-tRNACys + phosphate

Reactions in KEGG:
* O-Phosphoseryl-tRNA(Cys) + Hydrogen sulfide <=> L-Cysteinyl-tRNA(Cys) + Orthophosphate (R08577)

Substrates:
* O-phospho-L-seryl-tRNACys; sulfide

Products:
* L-cysteinyl-tRNA(Cys); phosphate

Pathways:
* Aminoacyl-tRNA biosynthesis (map00970)

Comment:
* In organisms like Archaeoglobus fulgidus lacking EC 6.1.1.16 (cysteine---tRNA ligase) for the direct Cys-tRNACys formation, Cys-tRNACys is produced by an indirect pathway, in which EC 6.1.1.27 (O-phosphoseryl-tRNA ligase) ligates O-phosphoserine to tRNACys, and EC 2.5.1.73 converts the produced O-phospho-L-seryl-tRNACys to Cys-tRNACys. The SepRS/SepCysS pathway is the sole route for cysteine biosynthesis in the organism [1]. Methanosarcina mazei can use both pathways, the direct route using EC 6.1.1.16 (cysteine---tRNA ligase) and the indirect pathway with EC 6.1.1.27 (O-phosphoseryl-tRNA ligase) and EC 2.5.1.73 [2].

Orthologs:
* Sep-tRNA:Cys-tRNA synthetase (sepcysS, K06868)

History:
* EC 2.5.1.73 created 2009

References:
* Fukunaga R and Yokoyama S. Structural insights into the second step of RNA-dependent cysteine biosynthesis in archaea: crystal structure of Sep-tRNA:Cys-tRNA synthase from Archaeoglobus fulgidus. J Mol Biol 370:128-41 (2007) PMID:17512006
* Hauenstein SI and Perona JJ. Redundant synthesis of cysteinyl-tRNACys in Methanosarcina mazei. J Biol Chem 283:22007-17 (2008) PMID:18559341
* Yuan J et al. RNA-dependent conversion of phosphoserine forms selenocysteine in eukaryotes and  archaea. Proc Natl Acad Sci U S A 103:18923-7 (2006) PMID:17142313
